Kinetic measurements of one enzymatic reaction
Arabidopsis thaliana: palmitoyl-CoA hydrolase (EC 3.1.2.2), ACH2 (Q8GYW7). Source: Biochemical and molecular characterization of ACH2, an acyl-CoA thioesterase from Arabidopsis thaliana (PMID 14660652).
  forward direction; cofactor Bovine serum albumin; rate law Hill Cooperativity; recombinant; pH 8; Vmax 0.0002167 mol s^-1 g^-1, concentration(unknown compound) 0.0027 mg/ml, Hill coefficient(Oleoyl-CoA) 1.9, S_half(Oleoyl-CoA) 5.8e-06 M, concentration(Oleoyl-CoA) 2e-05 M, concentration(Bovine serum albumin) 2.5e-06 M
Bos taurus: palmitoyl[protein] hydrolase (EC 3.1.2.22), PPT1 (P45478). Source: Molecular cloning and expression of palmitoyl-protein thioesterase (PMID 7916016).
  forward direction; tissue brain; recombinant; pH 7.6, 37 °C; Km(Oleoyl-CoA) 2.8e-06 M, concentration(unknown compound) 0.0016 to 0.0044 mg/ml, Vmax 2.833e-08 mol s^-1 g^-1
Homo sapiens: acetyl-CoA C-acetyltransferase (EC 2.3.1.9), ACAT1 (P24752). Source: Mutant acyl-coenzyme A:cholesterol acyltransferase 1 devoid of cysteine residues remains catalytically active (PMID 11684695).
  forward direction; rate law Hill Cooperativity; recombinant; pH 7.8, 37 °C; Hill coefficient(Oleoyl-CoA) 2.6, concentration(Oleoyl-CoA) 0 to 0.0002 M, S_half(Oleoyl-CoA) 7.1e-06 M
  forward direction
Homo sapiens: palmitoyl-CoA hydrolase (EC 3.1.2.2), ACOT7 (O00154). Source: Purification, molecular cloning, and genomic organization of human brain long-chain acyl-CoA hydrolase (PMID 10578051).
  forward direction; tissue brain; rate law Michaelis-Menten; pH 7.4, 30 °C; concentration(unknown compound) 1.8e-05 mg/ml, Vmax 0.0045 katal g^-1, Km(Oleoyl-CoA) 8.8e-06 M, concentration(Oleoyl-CoA) 0 to 5e-05 M
Homo sapiens: palmitoyl-CoA hydrolase (EC 3.1.2.2), ACOT2 (P49753). Source: Analysis of the mouse and human acyl-CoA thioesterase (ACOT) gene clusters shows that convergent, functional evolution results in a reduced number of human peroxisomal ACOTs (PMID 16940157).
  forward direction; tissue liver; recombinant; pH 7.4; Vmax 5.067e-06 mol s^-1 g^-1, Km(Oleoyl-CoA) 6.1e-06 M
Homo sapiens: palmitoyl-CoA hydrolase (EC 3.1.2.2), THEM4 (Q5T1C6). Source: The Akt C-terminal modulator protein is an acyl-CoA thioesterase of the Hotdog-Fold family (PMID 19453107).
  forward direction
  values for mutant delta39 C-terminal His6-tag, pH 7.5, 25.0 °C: Km(Oleoyl-CoA) 5.2e-06 M, kcat(Oleoyl-CoA) 2.8 s^-1, kcat/Km(Oleoyl-CoA) 5.3e+05 M^-1 s^-1
Homo sapiens: palmitoyl-CoA hydrolase (EC 3.1.2.2), ACOT1 (Q86TX2). Source: Analysis of the mouse and human acyl-CoA thioesterase (ACOT) gene clusters shows that convergent, functional evolution results in a reduced number of human peroxisomal ACOTs (PMID 16940157).
  forward direction; tissue liver; recombinant; pH 7.4; Km(Oleoyl-CoA) 4.1e-06 M, Vmax 4.3e-06 mol s^-1 g^-1
Homo sapiens: palmitoyl-CoA hydrolase (EC 3.1.2.2), THEM5 (Q8N1Q8). Source: Acyl coenzyme A thioesterase Them5/Acot15 is involved in cardiolipin remodeling and fatty liver development (PMID 22586271).
  forward direction; tissue liver; rate law Michaelis-Menten; recombinant; pH 7.5, 37 °C; Km(Oleoyl-CoA) 2.9e-06 M, kcat/Km(Oleoyl-CoA) 5.4e+05 M^-1 s^-1, kcat 1.8 s^-1, concentration(Oleoyl-CoA) 1e-06 to 0.0002 M
Homo sapiens: acyl-CoA hydrolase (EC 3.1.2.20), ACOT13 (Q9NPJ3). Source: The mechanisms of human hotdog-fold thioesterase 2 (hTHEM2) substrate recognition and catalysis illuminated by a structure and function based analysis (PMID 19170545).
  forward direction; rate law Michaelis-Menten; recombinant; pH 7.5, 25 °C; Km(Oleoyl-CoA) 9e-06 ± 1e-06 M, kcat/Km(Oleoyl-CoA) 1300 M^-1 s^-1, kcat 0.011 ± 0.001 s^-1
Mus musculus: Thiolester hydrolases (EC 3.1.2), Acot13 (Q9CQR4). Source: Thioesterase superfamily member 2 (Them2)/acyl-CoA thioesterase 13 (Acot13): a homotetrameric hotdog fold thioesterase with selectivity for long-chain fatty acyl-CoAs (PMID 19405909).
  forward direction; rate law Substrate inhibition; recombinant; pH 7.5, 37 °C; Vmax 1.007e-06 mol s^-1 g^-1, concentration(Oleoyl-CoA) 0 to 0.0001 M, Km(Oleoyl-CoA) 2.74e-05 M, Ki(Oleoyl-CoA) 3.12e-05 M, kcat/Km(Oleoyl-CoA) 2200 M^-1 s^-1, kcat 0.061 s^-1
Mus musculus: palmitoyl-CoA hydrolase (EC 3.1.2.2), Acot5 (Q6Q2Z6). Source: Molecular cloning and characterization of two mouse peroxisome proliferator-activated receptor alpha (PPARalpha)-regulated peroxisomal acyl-CoA thioesterases (PMID 15007068).
  forward direction; tissue liver; recombinant; pH 7.4; Vmax 2.333e-06 mol s^-1 g^-1, concentration(Oleoyl-CoA) 0 to 2.5e-05 M, Km(Oleoyl-CoA) 8.9e-06 M
Mus musculus: palmitoyl-CoA hydrolase (EC 3.1.2.2), Acot3 (Q9QYR7). Source: Molecular cloning and characterization of two mouse peroxisome proliferator-activated receptor alpha (PPARalpha)-regulated peroxisomal acyl-CoA thioesterases (PMID 15007068).
  forward direction; tissue liver; recombinant; pH 7.4; concentration(Oleoyl-CoA) 0 to 2.5e-05 M, Vmax 1.417e-05 mol s^-1 g^-1, Km(Oleoyl-CoA) 4.6e-06 M

Reaction: H2O + Oleoyl-CoA <-> Coenzyme A + Oleate (SABIO-RK)